EC 2.1.1.371: [histone H3]-lysine27 N-dimethyltransferase (BRENDA)
Reaction: 2 S-adenosyl-L-methionine + = 2 S-adenosyl-L-homocysteine +
Synonyms: NSD3, NSD3L, SET1, SUVH1, WHISTLE, WHSC1L, WHSC1L1, Wolf-Hirschhorn syndrome candidate 1-like 1
BRENDA pathways: carnitine metabolism
KEGG pathways: Lysine degradation

Kim, S.M.; Kee, H.J.; Eom, G.H.; Choe, N.W.; Kim, J.Y.; Kim, Y.S.; Kim, S.K.; Kook, H.; Kook, H.; Seo, S.B. Characterization of a novel WHSC1-associated SET domain protein with H3K4 and H3K27 methyltransferase activity (2006), Biochem. Biophys. Res. Commun., 345, 318-323 .
Organisms: Homo sapiens
Protein: NSD3 (Q9BZ95)
Natural substrates and products: Nsd3 is specific for the histones H3K4 and H3K27 residues; S-adenosyl-L-methionine + [histone H3]-L-lysine27 -> S-adenosyl-L-homocysteine + [histone H3]-N6-methyl-L-lysine27; S-adenosyl-L-methionine + [histone H3]-N6-methyl-L-lysine27 -> S-adenosyl-L-homocysteine + [histone H3]-N6,N6-dimethyl-L-lysine27
Function: physiological function (Nsd3 dimethylates H3K4 and additionally di-, and tri-methylates histones H3K27. Overexpression of Nsd3 represses transcription of the SV40 promoter)
Application: medicine (Nsd3 expression is increased in both acute myelogenous leukemia (AML) and acute lymphocytic leukemia (ALL) patients)
Names used: NSD3; WHISTLE; WHSC1L1

Yu, Y.; Dong, A.; Shen, W.H Molecular characterization of the tobacco SET domain protein NtSET1 unravels its role in histone methylation, chromatin binding, and segregation (2004), Plant J., 40, 699-711 .
Organisms: Nicotiana tabacum
Protein: SUVH1 (Q93YF5) (cf. EC 2.1.1.368)
Substrates and products: SET1 methylates both K9 and less efficiently K27 of histone H3 in vitro, reactions of EC 2.1.1.368 and 2.1.1.371, respectively; S-adenosyl-L-methionine + a [histone H3]-L-lysine27 -> S-adenosyl-L-homocysteine + a [histone H3]-N6-methyl-L-lysine27; S-adenosyl-L-methionine + a [histone H3]-N6-methyl-L-lysine27 -> S-adenosyl-L-homocysteine + a [histone H3]-N6,N6-dimethyl-L-lysine27
Function: physiological function (ectopic expression of SET1 increases the amount of dimethylated H3K9 and induces chromosome-segregation defects in tobacco BY2 cells. The histone methyltransferase activity, the association with specific chromatin regions and with condensed chromosomes, and the cellular effects largely depend on the C-terminal region including the SET domain of the protein. The N-terminal part of SET1 is capable of targeting the green fluorescent protein to interphase chromatin. SET1 binds LHP1, the Arabidopsis homolog of animal heterochromatin protein 1, and LHP1 colocalizes with heterochromatin containing high amounts of dimethylated H3K9)
Names used: SET1; SUVH1

Chen, K.; Jian, D.; Zhao, L.; Zang, X.; Song, W.; Ma, J.; Jia, Z.; Wang, X.; Gao, C. Protective effect of histone methyltransferase NSD3 on ISO-induced cardiac hypertrophy (2019), FEBS Lett., 593, 2556-2565 .
Organisms: Homo sapiens
Protein: NSD3 (Q9BZ95)
Expression: down-regulated (NSD3 expression is reduced by isoproterenol stimuli both in vitro and in vivo)
Application: medicine (NSD3 expression is reduced by isoproterenol stimuli both in vitro and in vivo. Overexpression of NSD3 attenuates isoproterenol-induced cardiomyocyte hypertrophy. Isoproterenol treatment decreases H3K27me2/3 modifications on the atrial natriuretic factor promoter by suppressing NSD3 and inhibits the association between NSD3 and bromodomain-containing protein BRD4, thus suppressing the BRD4-mediated H3K27ac modifications, which ultimately promote atrial natriuretic factor transcription and cardiomyocyte hypertrophy)

Gonzalez-Pecchi, V.; Kwan, A.; Doyle, S.; Ivanov, A.; Du, Y.; Fu, H. NSD3S stabilizes MYC through hindering its interaction with FBXW7 (2020), J. Mol. Cell Biol., 12, 438-447 .
Organisms: Homo sapiens
Protein: NSD3 (Q9BZ95)
Function: physiological function (noncatalytic splice variant NSD3S has with oncogenic activity and appears to bind, stabilize, and activate the transcriptional activity of trancription factor MYC. NSD3S binds to MYC and reduces the association of F-box and WD repeat domain containing FBXW7 with MYC, which results in suppression of FBXW7-mediated proteasomal degradation of MYC and an increase in MYC protein half-life. A 15-amino acid peptide of NSD3S mediates MYC binding)

Liu, Z.; Piao, L.; Zhuang, M.; Qiu, X.; Xu, X.; Zhang, D.; Liu, M.; Ren, D. Silencing of histone methyltransferase NSD3 reduces cell viability in osteosarcoma with induction of apoptosis (2017), Oncol. Rep., 38, 2796-2802 .
Organisms: Homo sapiens
Protein: NSD3 (Q9BZ95)
Application: medicine (silencing of NSD3 in osteosarcoma results in a marked decrease in the number of viable cancer cells, accompanied by increases in the cell population at the G2/M phase and the number of apoptotic cells. NSD3 negatively regulates a number of genes that are involved in the process of negative regulation of signal transduction as well as negative regulation of signaling and cell communication)
Names used: NSD3

Shen, Y.; Morishita, M.; di Luccio, E. High yield recombinant expression and purification of oncogenic NSD1, NSD2, and NSD3 with human influenza hemagglutinin tag (2020), Protein Expr. Purif., 166, 105506 .
Organisms: Homo sapiens
Protein: NSD3 (Q9BZ95)
Cloning: development of a modified Escherichia coli expression system
Application: synthesis (expression of NSDs via tagging with a human influenza hemagglutinin tag greatly improves the quality of the recombinant NSDs, resulting in more than 95% pure, stable, and active NSD-hemagglutinins, with an increase in production yield up to 22.4fold and up to 6.25 mg/l from LB Escherichia coli culture, and without further purification)